Olfr1024 (MGI:MGI:3030858)
GO-CAM causal activity model. Organism: Mus musculus.

Annotated activities:
- Or5m12 acts causally upstream of or within G protein-coupled receptor signaling pathway [PMID 14611657]
- Or5m12 acts causally upstream of or within sensory perception of smell [PMID 14611657]
- Or5m12 has olfactory receptor activity [PMID 14611657]
Other statements:
- Or5m12 (located in membrane) [PMID 14611657]